A KEGG ortholog group

[Functional classification]
KEGG Orthology (KO) > Brite Hierarchies > Protein families: genetic information processing > Chromosome and associated proteins
Chromosome and associated proteins > Eukaryotic type > Histone modification proteins > HDAC complexes > REST complex

Name of this ortholog: paired amphipathic helix protein Sin3b
KEGG ortholog K23213
Symbol: SIN3B

[Genes in model organisms]
Homo sapiens (human): SIN3B
Mus musculus (house mouse): Sin3b
Danio rerio (zebrafish): sin3b

[References]
Garcia-Sanz P et al. Sin3b interacts with Myc and decreases Myc levels. J Biol Chem 289:22221-36 (2014) doi:10.1074/jbc.M113.538744
